Ifit3 (MGI:MGI:1101055)
GO-CAM causal activity model. Organism: Mus musculus.

Annotated activities:
- Ifit3 acts causally upstream of or within cellular response to interferon-beta [PMID 19158679]
- Ifit3 acts causally upstream of or within response to bacterium [PMID 23012479]
- Ifit3 has protein binding; input Wnt9a [PMID 19422823]